3-Amino-3-(4-hydroxyphenyl)propanoate
KEGG compound C04368
Also called: beta-Tyrosine

[Properties]
  Formula: C9H11NO3
  Exact mass: 181.0739
  Mol weight: 181.19

[Reactions]
  L-Tyrosine <=> 3-Amino-3-(4-hydroxyphenyl)propanoate (R00739, EC 5.4.3.6)

[Pathways]
  Tyrosine metabolism (map00350)

[Cross-references]
  PubChem: 7012
  ChEBI: 16939
  J-GLOBAL: J2.370.463C
